picrasidine I
Homo sapiens, Comparative Toxicogenomics Database, MeSH C000625506

Picrasidine I results in increased expression of protein:
- BAK1, BCL2, BCL2L1, BCL2L11, CCNA2, CCNB1, CDK4, CDK6, TNFRSF10B, TNFRSF10D, TNFRSF6B (PMID 34894061)
- BAX, BID (PMID 39194337)

Picrasidine I results in decreased expression of protein:
- BCL2, BCL2L1, CCNA2, CCND1, CDK4, CDK6, CLSPN, FADD, FAS, TNFRSF10B, TNFRSF6B, TRADD (PMID 39194337)

Picrasidine I results in increased cleavage of protein:
- CASP3, CASP8, CASP9, PARP1 (PMID 39194337)

Picrasidine I results in increased expression of protein modified form:
- CASP3, CASP8, CASP9, PARP1 (PMID 34894061)

Picrasidine I results in decreased phosphorylation of protein:
- MAPK8, MAPK9 (PMID 34894061)
- AKT1 (PMID 39194337)

Picrasidine I results in increased phosphorylation of protein:
- MAPK1, MAPK3 (PMID 39194337)

Picrasidine I affects the expression of protein:
- CDK2 (PMID 34894061)

Interactions in context:
- 2-(4-morpholinyl)-8-phenyl-4H-1-benzopyran-4-one promotes the reaction [picrasidine I results in increased cleavage of CASP3 protein] (PMID 39194337)
- benzyloxycarbonylvalyl-alanyl-aspartyl fluoromethyl ketone inhibits the reaction [picrasidine I results in increased expression of CASP3 protein modified form] (PMID 34894061)
- CLSPN protein inhibits the reaction [JNK-IN-8 inhibits the reaction [picrasidine I results in increased cleavage of CASP3 protein]] (PMID 39194337)
- JNK-IN-8 inhibits the reaction [picrasidine I results in increased cleavage of CASP3 protein] (PMID 39194337)
- pyrazolanthrone promotes the reaction [picrasidine I results in increased expression of CASP3 protein modified form] (PMID 34894061)
- U 0126 inhibits the reaction [picrasidine I results in increased cleavage of CASP3 protein] (PMID 39194337)
- 2-(4-morpholinyl)-8-phenyl-4H-1-benzopyran-4-one promotes the reaction [picrasidine I results in increased cleavage of CASP8 protein] (PMID 39194337)
- benzyloxycarbonylvalyl-alanyl-aspartyl fluoromethyl ketone inhibits the reaction [picrasidine I results in increased expression of CASP8 protein modified form] (PMID 34894061)
- JNK-IN-8 inhibits the reaction [picrasidine I results in increased cleavage of CASP8 protein] (PMID 39194337)
- U 0126 inhibits the reaction [picrasidine I results in increased cleavage of CASP8 protein] (PMID 39194337)
- benzyloxycarbonylvalyl-alanyl-aspartyl fluoromethyl ketone inhibits the reaction [picrasidine I results in increased expression of CASP9 protein modified form] (PMID 34894061)
- CLSPN protein inhibits the reaction [JNK-IN-8 inhibits the reaction [picrasidine I results in increased cleavage of PARP1 protein]] (PMID 39194337)
- 2-(4-morpholinyl)-8-phenyl-4H-1-benzopyran-4-one promotes the reaction [picrasidine I results in increased cleavage of PARP1 protein] (PMID 39194337)
- benzyloxycarbonylvalyl-alanyl-aspartyl fluoromethyl ketone inhibits the reaction [picrasidine I results in increased expression of PARP1 protein modified form] (PMID 34894061)
- JNK-IN-8 inhibits the reaction [picrasidine I results in increased cleavage of PARP1 protein] (PMID 39194337)
- pyrazolanthrone promotes the reaction [picrasidine I results in increased expression of PARP1 protein modified form] (PMID 34894061)
- U 0126 inhibits the reaction [picrasidine I results in increased cleavage of PARP1 protein] (PMID 39194337)

Effects on cell and tissue processes:
- picrasidine I results in increased apoptotic process, in Lymph Nodes, Cell Line, Tumor (PMID 39194337)
- picrasidine I results in decreased cell population proliferation, in Lymph Nodes, Cell Line, Tumor (PMID 39194337)
- picrasidine I results in decreased cellular metabolic process, in Lymph Nodes, Cell Line, Tumor (PMID 39194337)
- [picrasidine I affects mitotic cell cycle process] which results in increased G0 to G1 transition, in Lymph Nodes, Cell Line, Tumor (PMID 39194337)
- [picrasidine I affects mitotic cell cycle process] which affects G2/M transition of mitotic cell cycle, in Lymph Nodes, Cell Line, Tumor (PMID 39194337)
- [picrasidine I affects regulation of mitochondrial membrane potential] which results in increased mitochondrial depolarization, in Lymph Nodes, Cell Line, Tumor, Mitochondria (PMID 39194337)
- picrasidine I affects mitotic cell cycle process, in Lymph Nodes, Cell Line, Tumor (PMID 39194337)
- picrasidine I results in increased negative regulation of cell population proliferation, in Mouth Floor, Cell Line, Tumor (PMID 34894061)
- picrasidine I results in increased negative regulation of cell population proliferation, in Tongue, Cell Line, Tumor (PMID 34894061)
- picrasidine I results in increased negative regulation of G2/M transition of mitotic cell cycle, in Mouth Floor, Cell Line, Tumor (PMID 34894061)
- picrasidine I results in increased negative regulation of G2/M transition of mitotic cell cycle, in Tongue, Cell Line, Tumor (PMID 34894061)
- picrasidine I results in increased negative regulation of mitochondrial membrane potential, in Mouth Floor, Cell Line, Tumor (PMID 34894061)
- picrasidine I results in increased negative regulation of mitochondrial membrane potential, in Tongue, Cell Line, Tumor (PMID 34894061)
- picrasidine I results in increased positive regulation of apoptotic process, in Mouth Floor, Cell Line, Tumor (PMID 34894061)
- picrasidine I results in increased positive regulation of apoptotic process, in Tongue, Cell Line, Tumor (PMID 34894061)
- picrasidine I affects regulation of mitochondrial membrane potential, in Lymph Nodes, Cell Line, Tumor, Mitochondria (PMID 39194337)
